MNXR191541: DIBOA glucoside beta-D-glucosidase

Reaction: DIBOA + D-glucose + H(+) = DIBOA beta-D-glucoside + H2O
Mass and charge balanced.
Compounds:
- DIBOA (MNXM1108041; metacycM:CPD-6365), C8H6NO4, charge -1, SMILES O=C1C(O)OC2=C(C=CC=C2)N1[O-]
- D-glucose (MNXM1364061; chebi:4167), C6H12O6, charge 0, SMILES OC[C@H]1OC(O)[C@H](O)[C@@H](O)[C@@H]1O
- H(+) (MNXM1; mnx:PROTON), H, charge 1, SMILES [H+]
- DIBOA beta-D-glucoside (MNXM730511; chebi:63670), C14H17NO9, charge 0, SMILES O=C1[C@@H](O[C@@H]2O[C@H](CO)[C@@H](O)[C@H](O)[C@H]2O)OC2=C(C=CC=C2)N1O
- H2O (WATER; mnx:WATER), H2O, charge 0, SMILES [H]O[H]
EC numbers: 3.2.1.182 (4-hydroxy-7-methoxy-3-oxo-3,4-dihydro-2H-1,4-benzoxazin-2-yl glucoside beta-D-glucosidase)

The same reaction in each source database:
- MetaCyc RXN-13137 (DIBOA glucoside beta-D-glucosidase): DIBOA-beta-D-glucoside + H2O => DIBOA + D-glucopyranose + H+
